TRIM60P18 (Homo sapiens): relations recorded in Comparative Toxicogenomics Database

TRIM60P18 is affected by aristolochic acid A [PMID 33212167].